Type: chemical
Organism: Homo sapiens

Targets:
- [this chemical] down-regulates the activity of DRD2 by chemical inhibition. PMID 8301582

Regulator: (R)-(+)-sulpiride
Identifier: CHEBI:64122